JAK/STAT3 signaling pathway mediates the role of cytokines
Flare-up of cytokines in rheumatoid arthritis and their role in triggering depression: Shared common function and their possible applications in treatment (Review). Chunhai Zhang. Biomed Rep. 2021 Jan;14(1):16. PMC7694594, F2

JAK/STAT3 signaling pathway mediates the role of cytokines. JAK, Janus kinase; IFN-γ, interferon-γ; IL, interleukin; TNF-α, tumor necrosis factor-α; RA, rheumatoid arthritis.

Text mining of the figure suggests these Homo sapiens genes: IL17A, TNF, JAK1, JAK2, JAK3, TYK2, STAT1, IL18, IL4, IL6
